A compound

Properties:
- Formula: C16H18N2O7S2
- Exact mass: 414.0555
- Mol weight: 414.4533

Name of this compound: Sulbenicillin
KEGG compound C11170

Comment:
- Same as: D08534

Cross-references:
- CAS: 41744-40-5
- PubChem: 13352
- ChEBI: 9322
- NIKKAJI: J16.405D
